Glucosinolate biosynthesis (pathway)

ModelSEED model template for microbial. Each reaction is followed by the functional roles that bring it into a model.

2-(2'-Methylthio)ethylmalate <=> 3-(2'-Methylthio)ethylmalate (rxn13975; conditional)
L-Amino acid + 10-Methylthio-2-decanoic acid <=> 2-Oxo acid + Hexahomomethionine (rxn14055; conditional)
2 NADPH + 2 O2 + 2 H+ + Hexahomomethionine <=> 3 H2O + 2 NADP + CO2 + 9-Methylthiononanaldoxime (rxn14161; conditional)
H2O + S-(Phenylacetothiohydroximoyl)-L-cysteine <=> NH3 + Pyruvate + H+ + Phenylthioacetohydroximate (rxn14068; gapfilling)
UDP-glucose + Phenylthioacetohydroximate <=> UDP + Desulfoglucotropeolin (rxn02299; conditional)
3-phosphoadenylylsulfate + Desulfoglucotropeolin <=> Adenosine 3-5-bisphosphate + H+ + Glucotropeolin (rxn02300; conditional)
3-phosphoadenylylsulfate + p-Hydroxybenzyldesulphoglucosinolate <=> Adenosine 3-5-bisphosphate + H+ + Sinalbin (rxn14025; gapfilling)
3-phosphoadenylylsulfate + 3-Methylthiopropyl-desulfoglucosinolate <=> Adenosine 3-5-bisphosphate + H+ + Glucoiberverin (rxn14133; conditional)
H2O + Acetyl-CoA + 9-Methylthio-2-nonanoic acid <=> CoA + H+ + 2-(7'-Methylthio)heptylmalate (rxn14102; conditional)
2-(7'-Methylthio)heptylmalate <=> 3-(7'-Methylthio)heptylmalate (rxn14156; conditional)
L-Amino acid + 2-Oxo-5-methylthiopentanoic acid <=> 2-Oxo acid + Homomethionine (rxn14118; conditional)
2 NADPH + 2 O2 + 2 H+ + Homomethionine <=> 3 H2O + 2 NADP + CO2 + 4-Methylthiobutanaldoxime (rxn13984; conditional)
NADPH + O2 + H+ + L-Cysteine + 4-Methylthiobutanaldoxime <=> 2 H2O + NADP + S-(4-Methylthiobutylthiohydroximoyl)-L-cysteine (rxn14273; gapfilling)
H2O + S-(4-Methylthiobutylthiohydroximoyl)-L-cysteine <=> NH3 + Pyruvate + H+ + 4-Methylthiobutylthiohydroximate (rxn14339; gapfilling)
UDP-glucose + 4-Methylthiobutylthiohydroximate <=> UDP + 3-Methylthiopropyl-desulfoglucosinolate (rxn14074; conditional)
L-Amino acid + 8-Methylthio-2-octanoic acid <=> 2-Oxo acid + Tetrahomomethionine (rxn14125; conditional)
2 NADPH + 2 O2 + 2 H+ + Tetrahomomethionine <=> 3 H2O + 2 NADP + CO2 + 7-Methylthioheptanaldoxime (rxn14305; conditional)
2 NADPH + 2 O2 + 2 H+ + L-Homophenylalanine <=> 3 H2O + 2 NADP + CO2 + 3-Phenylpropionaldoxim (rxn14127; conditional)
H2O + S-(Hydroxyphenylacetothiohydroximoyl)-L-cysteine <=> NH3 + Pyruvate + H+ + p-Hydroxyphenylacetothiohydroximate (rxn14130; gapfilling)
UDP-glucose + p-Hydroxyphenylacetothiohydroximate <=> UDP + p-Hydroxybenzyldesulphoglucosinolate (rxn14194; conditional)
2 NADPH + 2 O2 + 2 H+ + L-Valine <=> 3 H2O + 2 NADP + CO2 + Isobutyraldehyde oxime (rxn14165; conditional)
L-Amino acid + 2-Oxo-7-methylthioheptanoic acid <=> 2-Oxo acid + Trihomomethionine (rxn14175; conditional)
2 NADPH + 2 O2 + 2 H+ + Trihomomethionine <=> 3 H2O + 2 NADP + CO2 + 6-Methylthiohexanaldoxime (rxn14285; conditional)
H2O + Acetyl-CoA + 2-Oxo-5-methylthiopentanoic acid <=> CoA + H+ + 2-(3'-Methylthio)propylmalate (rxn14183; conditional)
2-(3'-Methylthio)propylmalate <=> 3-(3'-Methylthio)propylmalate (rxn14248; conditional)
H2O + Acetyl-CoA + 2-Oxo-7-methylthioheptanoic acid <=> CoA + H+ + 2-(5'-Methylthio)pentylmalate (rxn14205; conditional)
2-(5'-Methylthio)pentylmalate <=> 3-(5'-Methylthio)pentylmalate (rxn14278; conditional)
L-Amino acid + 9-Methylthio-2-nonanoic acid <=> 2-Oxo acid + Pentahomomethionine (rxn14290; conditional)
2 NADPH + 2 O2 + 2 H+ + Pentahomomethionine <=> 3 H2O + 2 NADP + CO2 + 8-Methylthiooctanaldoxime (rxn14237; conditional)
H2O + Acetyl-CoA + 2-Oxo-6-methylthiohexanoic acid <=> CoA + H+ + 2-(4'-Methylthio)butylmalate (rxn14308; conditional)
2-(4'-Methylthio)butylmalate <=> 3-(4'-Methylthio)butylmalate (rxn14059; conditional)
H2O + Acetyl-CoA + 8-Methylthio-2-octanoic acid <=> CoA + H+ + 2-(6'-Methylthio)hexylmalate (rxn14347; conditional)
2-(6'-Methylthio)hexylmalate <=> 3-(6'-Methylthio)hexylmalate (rxn13995; conditional)
2 NADPH + 2 O2 + 2 H+ + L-Leucine <=> 3 H2O + 2 NADP + CO2 + 3-Methylbutyraldehyde oxime (rxn14376; conditional)
L-Amino acid + 2-Oxo-6-methylthiohexanoic acid <=> 2-Oxo acid + Dihomomethionine (rxn14384; conditional)
2 NADPH + 2 O2 + 2 H+ + Dihomomethionine <=> 3 H2O + 2 NADP + CO2 + 5-Methylthiopentanaldoxime (rxn13986; conditional)
2 NADPH + 2 O2 + 2 H+ + L-Isoleucine => 3 H2O + 2 NADP + CO2 + 2-methylbutanal oxime (rxn16240; conditional)
2 NADPH + 2 O2 + L-Phenylalanine + 2 H+ => 3 H2O + 2 NADP + CO2 + (E)-Phenylacetaldoxime (rxn16422; conditional)
3-phosphoadenylylsulfate + 4-Methylthiobutyl-desulfoglucosinolate <=> Adenosine 3-5-bisphosphate + H+ + Glucoerucin (rxn14362; conditional)